Pirb (MGI:MGI:894311)
Organism: Mus musculus
Type: Gene Ontology causal activity model

Annotated activities:
- Pirb acts causally upstream of or within myeloid dendritic cell differentiation [mutant phenotype: PMID 12021780]
- Pirb acts causally upstream of or within cytokine-mediated signaling pathway [mutant phenotype: PMID 12021780]
- Pirb acts causally upstream of or within B cell homeostasis [mutant phenotype: PMID 12021780]
- Pirb acts causally upstream of or within B cell mediated immunity [mutant phenotype: PMID 12021780]